Organism: Acetivibrio thermocellus (strain ATCC 27405 / DSM 1237 / JCM 9322 / NBRC 103400 / NCIMB 10682 / NRRL B-4536 / VPI 7372) (Clostridium thermocellum)

Sub-pathway: L-methionine from S-methyl-5-thio-alpha-D-ribose 1-phosphate
Step 1 of 6: Methylthioribose-1-phosphate isomerase, gene mtnA (Cthe_0621), UniProt A3DD27, EC 5.3.1.23
  5-(methylsulfanyl)-alpha-D-ribose 1-phosphate = 5-(methylsulfanyl)-D-ribulose 1-phosphate [RHEA:19989]
  Function: Catalyzes the interconversion of methylthioribose-1-phosphate (MTR-1-P) into methylthioribulose-1-phosphate (MTRu-1-P).
  Evidence for the pathway: by sequence model

Pathway: L-methionine biosynthesis via salvage pathway (amino-acid biosynthesis) in Acetivibrio thermocellus (strain ATCC 27405 / DSM 1237 / JCM 9322 / NBRC 103400 / NCIMB 10682 / NRRL B-4536 / VPI 7372) (Clostridium thermocellum).
